The nicotinic-alpha7nAChR mediated activation of Jak2 neuroprotective pathway
Alpha7 nicotinic acetylcholine receptor: A link between inflammation and neurodegeneration. Concepcion Conejero-Goldberg, et al. Neurosci Biobehav Rev. ;32(4):693-706. PMC2895566, Fig. 4

Schematic of the nicotinic-alpha7nAChR mediated activation of Jak2 neuroprotective pathway. The Abeta42-alpha7nAChR interaction activates the apoptotic enzyme caspase 3 and produces cleavage of the DNA-repairing enzyme poly-(ADP-ribose) polymerase causing eventually neurotoxicity and cell death. This cascade is inhibited by nicotinic activation of the JAK2-PI3K-Akt signaling pathway, promoting neuroprotection and cell survival. Activation of the anti-apoptotic kinase Akt involves phosphorylation of the forkhead transcription factor (FKHRL1), blocking eventually the expression of the apoptotic FAS protein. The Abeta42-alpha7nAChR interaction also produces increases in intracellular Ca2+ with activation of mitogen-activated kinase proteins ERK and JNK inducing tau hyperphosphorylation.
